MNXR187058: reaction in the MetaNetX namespace

Reaction: H(+) + (2S)-2-[(E)-[(2S)-2-amino-3-(4-hydroxyphenyl)propylidene]amino]-3-(4-hydroxyphenyl)propanal + H2O = 2 L-tyrosinal
Mass and charge balanced.

The same reaction in each source database:
- MetaCyc RXN-19917: 2 L-tyrosinal => (2S)-2-[(E)-[(2S)-2-amino-3-(4-hydroxyphenyl)propylidene]amino]-3-(4-hydroxyphenyl)propanal + H2O + H+
- ModelSEED rxn46763: 2 (2S)-2-amino-3-(4-hydroxyphenyl)propanal = H2O + H+ + (2S)-2-[(E)-[(2S)-2-amino-3-(4-hydroxyphenyl)propylidene]amino]-3-(4-hydroxyphenyl)propanal
